MNXR136508: rbs_453

Reaction: Man-EIIA (MNXM12192) + Man-EIIBC-phosphate (MNXM12195) = Man-EIIA-phosphate (MNXM12193) + Man-EIIBC (MNXM12194)
Not balanced or not checked.
Compounds:
- Man-EIIA (MNXM12192; seedM:cpd16194)
- Man-EIIBC-phosphate (MNXM12195; seedM:cpd16197)
- Man-EIIA-phosphate (MNXM12193; seedM:cpd16195)
- Man-EIIBC (MNXM12194; seedM:cpd16196)

The same reaction in each source database:
- ModelSEED rxn11142 (rbs_453): Man-EIIA-phosphate + Man-EIIBC = Man-EIIA + Man-EIIBC-phosphate
